Purine and Pyrimidine Biosynthesis in Escherichia coli CFT073
Subsystem of ic_1306, a genome-scale metabolic model of Escherichia coli CFT073. It holds 26 reactions and 22 genes.

- 5-amino-1-(5-phospho-D-ribosyl)imidazole-4-carboxylate <-> 5-phosphoribosyl-5-carboxyaminoimidazole in the cytosol. Phosphoribosylaminoimidazole carboxylase (mutase rxn) (EC 5.4.99.18), encoded by C_RS02945. Rhea 13194, 13196; KEGG R07405; MetaNetX MNXR95645.
- L-Aspartate + Carbamoyl phosphate -> N-Carbamoyl-L-aspartate + H+ + Phosphate in the cytosol. Aspartate carbamoyltransferase (EC 2.1.3.2), encoded by (C_RS25230 and C_RS25235) or C_RS25235. Rhea 20015, 20014; KEGG R01397; MetaNetX MNXR96080.
- (S)-Dihydroorotate + H2O <-> N-Carbamoyl-L-aspartate + H+ in the cytosol. Dihydroorotase (EC 3.5.2.3), encoded by C_RS06240. Rhea 24296, 24298; KEGG R01993; MetaNetX MNXR97428.
- ATP + L-Glutamine + H2O + UTP -> ADP + CTP + L-Glutamate + 2 H+ + Phosphate in the cytosol. CTP synthase (glutamine) (EC 6.3.4.2), encoded by C_RS15885. Rhea 26427, 26429; KEGG R00573; MetaNetX MNXR96945.
- (S)-Dihydroorotate + Ubiquinone-8 -> Orotate + Ubiquinol-8 in the cytosol. Dihydoorotic acid dehydrogenase (quinone8), encoded by C_RS05090. Rhea 28689, 28688; MetaNetX MNXR97418.
- Orotidine 5'-phosphate + Diphosphate <-> Orotate + 5-Phospho-alpha-D-ribose 1-diphosphate in the cytosol. Orotate phosphoribosyltransferase (EC 2.4.2.10), encoded by C_RS21080. Rhea 10381, 10383; KEGG R01870; MetaNetX MNXR102231.
- L-Glutamine + H2O + 5-Phospho-alpha-D-ribose 1-diphosphate -> L-Glutamate + Diphosphate + 5-Phospho-beta-D-ribosylamine in the cytosol. Glutamine phosphoribosyldiphosphate amidotransferase (EC 2.4.2.14), encoded by C_RS13545. Rhea 14905, 14908; KEGG R01072; MetaNetX MNXR100287.
- ATP + Glycine + 5-Phospho-beta-D-ribosylamine <-> ADP + N1-(5-Phospho-D-ribosyl)glycinamide + H+ + Phosphate in the cytosol. Phosphoribosylglycinamide synthase (EC 6.3.4.13), encoded by C_RS23495. KEGG R04144; MetaNetX MNXR103139.
- ATP + Formate + N1-(5-Phospho-D-ribosyl)glycinamide -> ADP + N2-Formyl-N1-(5-phospho-D-ribosyl)glycinamide + H+ + Phosphate in the cytosol. GAR transformylase-T (EC 2.1.2.-), encoded by purT. Rhea 24830, 24832; KEGG R06974; MetaNetX MNXR100042.
- 10-Formyltetrahydrofolate + N1-(5-Phospho-D-ribosyl)glycinamide <-> N2-Formyl-N1-(5-phospho-D-ribosyl)glycinamide + H+ + 5,6,7,8-Tetrahydrofolate in the cytosol. Phosphoribosylglycinamide formyltransferase (EC 2.1.2.2), encoded by C_RS14335. Rhea 15053, 15054; KEGG R04325; MetaNetX MNXR99623.
- ATP + N2-Formyl-N1-(5-phospho-D-ribosyl)glycinamide + L-Glutamine + H2O -> ADP + 2-(Formamido)-N1-(5-phospho-D-ribosyl)acetamidine + L-Glutamate + H+ + Phosphate in the cytosol. Phosphoribosylformylglycinamidine synthase (EC 6.3.5.3), encoded by C_RS14610. Rhea 17132, 17129; MetaNetX MNXR138721.
- ATP + 2-(Formamido)-N1-(5-phospho-D-ribosyl)acetamidine -> ADP + 5-amino-1-(5-phospho-D-ribosyl)imidazole + 2 H+ + Phosphate in the cytosol. Phosphoribosylaminoimidazole synthase (EC 6.3.3.1), encoded by C_RS14330. Rhea 23033, 23032; MetaNetX MNXR138720.
- 5-amino-1-(5-phospho-D-ribosyl)imidazole + ATP + Bicarbonate -> 5-phosphoribosyl-5-carboxyaminoimidazole + ADP + H+ + Phosphate in the cytosol. Phosphoribosylaminoimidazole carboxylase (EC 6.3.4.18), encoded by C_RS02940. Rhea 19318, 19320; MetaNetX MNXR95644.
- 10-Formyltetrahydrofolate + 5-Amino-1-(5-Phospho-D-ribosyl)imidazole-4-carboxamide <-> 5-Formamido-1-(5-phospho-D-ribosyl)imidazole-4-carboxamide + 5,6,7,8-Tetrahydrofolate in the cytosol. Phosphoribosylaminoimidazolecarboxamide formyltransferase (EC 2.1.2.3), encoded by C_RS23500. Rhea 22192, 22193; KEGG R04560; MetaNetX MNXR95639.
- H2O + IMP <-> 5-Formamido-1-(5-phospho-D-ribosyl)imidazole-4-carboxamide in the cytosol. IMP cyclohydrolase (EC 2.1.2.3, 3.5.4.10), encoded by C_RS23500. Rhea 18446, 18445; KEGG R01127; MetaNetX MNXR100783.
- (S)-Dihydroorotate + Menaquinone 8 -> Menaquinol 8 + Orotate in the cytosol. Dihydroorotic acid (menaquinone-8), encoded by C_RS05090. Rhea 29200, 29201; MetaNetX MNXR97421.
- H+ + Orotidine 5'-phosphate -> CO2 + UMP in the cytosol. Orotidine-5'-phosphate decarboxylase (EC 4.1.1.23), encoded by C_RS08200. Rhea 11597, 11599; KEGG R00965; MetaNetX MNXR102190.
- 5-amino-1-(5-phospho-D-ribosyl)imidazole-4-carboxylate + L-Aspartate + ATP -> (S)-2-[5-Amino-1-(5-phospho-D-ribosyl)imidazole-4-carboxamido]succinate + ADP + H+ + Phosphate in the cytosol. Phosphoribosylaminoimidazolesuccinocarboxamide synthase (EC 6.3.2.6), encoded by C_RS14270. Rhea 22631, 22628; KEGG R04591; MetaNetX MNXR108987.
- (S)-2-[5-Amino-1-(5-phospho-D-ribosyl)imidazole-4-carboxamido]succinate <-> 5-Amino-1-(5-Phospho-D-ribosyl)imidazole-4-carboxamide + Fumarate in the cytosol. Adenylosuccinate lyase (EC 4.3.2.2), encoded by C_RS07045. Rhea 23920, 23923; KEGG R04559; MetaNetX MNXR108966.
- N6-(1,2-Dicarboxyethyl)-AMP <-> AMP + Fumarate in the cytosol. Adenylsuccinate lyase (EC 4.3.2.2), encoded by C_RS07045. Rhea 16854, 16853; KEGG R01083; MetaNetX MNXR95493.
- (S)-Dihydroorotate + Fumarate -> Orotate + Succinate in the cytosol. Fumarate dependent DHORD (EC 1.3.98.1), no gene assigned. Rhea 30059, 30060; KEGG R01867; MetaNetX MNXR97425.
- 5-amino-1-(5-phospho-D-ribosyl)imidazole-4-carboxylate + L-Aspartate + ATP <-> (S)-2-[5-Amino-1-(5-phospho-D-ribosyl)imidazole-4-carboxamido]succinate + ADP + H+ + Phosphate in the cytosol. Phosphoribosylaminoimidazolesuccinocarboxamide synthase (EC 6.3.2.6), encoded by C_RS14270. Rhea 22631, 22628; KEGG R04591; MetaNetX MNXR108987.
- L-Aspartate + GTP + IMP -> N6-(1,2-Dicarboxyethyl)-AMP + GDP + 2 H+ + Phosphate in the cytosol. Adenylosuccinate synthase (EC 6.3.4.4), encoded by C_RS24865. Rhea 15755, 15756; KEGG R01135; MetaNetX MNXR95495.
- GMP + 2 H+ + NADPH -> IMP + NADP+ + Ammonium in the cytosol. GMP reductase (EC 1.7.1.7), encoded by C_RS00580. Rhea 17186, 17188; KEGG R01134; MetaNetX MNXR100382.
- H2O + IMP + NAD+ -> H+ + NADH + Xanthosine 5'-phosphate in the cytosol. IMP dehydrogenase (EC 1.1.1.205), encoded by C_RS14380. Rhea 11711, 11710; KEGG R01130; MetaNetX MNXR100830.
- ATP + L-Glutamine + H2O + Xanthosine 5'-phosphate -> AMP + L-Glutamate + GMP + 2 H+ + Diphosphate in the cytosol. GMP synthase (EC 6.3.5.2), encoded by C_RS14375. Rhea 11680, 11682; KEGG R01231; MetaNetX MNXR100384.

Genes: C_RS07045, C_RS24865, C_RS23500, C_RS02940, C_RS02945, C_RS25230, C_RS25235, C_RS15885, C_RS05090, C_RS06240, purT, C_RS14335, C_RS00580, C_RS14375, C_RS13545, C_RS14380, C_RS08200, C_RS21080, C_RS23495, C_RS14330, C_RS14270, C_RS14610